tcf3a (ZFIN:ZDB-GENE-990415-51)
GO-CAM causal activity model. Organism: Danio rerio.

Annotated activities:
- tcf3a acts causally upstream of or within striated muscle cell development [mutant phenotype: PMID 17517144]
- tcf3a has sequence-specific DNA binding [direct assay: PMID 24984259]